Text mining of the figure suggests these Homo sapiens genes: KLK15, LARP6, HMGN4, TMED7, LINC01194

Caption: Per-O-acetylated sugars can chemically modify cysteine residues. (a) Per-O-acetylated sugars passively diffuse across the cell membrane where they are deacetylated by esterase enzymes. (Top) Endogenous salvage pathway enzymes metabolize sugar molecules to corresponding UDP sugar donors that enzymatically label cells. A detailed scheme of GlcNAc salvage pathway metabolism is shown in . (Bottom) Once the anomeric acetate is removed, sugars exist in an equilibrium between linear and ring conformations. In its linear confirmation, partially acetylated molecules can be covalently added to native cysteine residues resulting in non-specific chemical labeling. A detailed scheme of this mechanism can be found in . (b) General synthetic approach to synthesize fatty acid functionalized MCRs. (1) Per-O-acetylated sugars form a stable oxazoline intermediate. (2) C3, C4, and C6 acetates are deprotected. (3) Carboxylic acids are coupled, opening the oxazoline and forming fatty acid functionalized sugar molecules.
Paper: Anomeric fatty-acid functionalization prevents non-enzymatic S-glycosylation by monosaccharide metabolic chemical reporters. Nichole J. Pedowitz, et al. ACS Chem Biol. ;16(10):1924-1929. PMC8865331, F1
Pathway figure: Anomeric fatty-acid functionalization prevents non-enzymatic S-glycosylation by monosaccharide metabolic chemical reporters
